ER stress is involved in NLRP3 inflammasome activation
The Roles of Endoplasmic Reticulum in NLRP3 Inflammasome Activation. Yang Zhou, et al. Cells. 2020 May;9(5):1219. PMC7291288, Figure 4

ER stress is involved in NLRP3 inflammasome activation. ER stress promotes expression of IL-1β and NLRP3 via the NF-κB pathway, contributing to NLRP3 inflammasome activation []. In response to ER stress, IRE1α reversibly dissociates from the endoplasmic reticulum chaperone immunoglobulin-binding protein (BiP) [], induces thioredoxin interacting protein (TXNIP) translocation to mitochondria, ROS release, and NLRP3 association with mitochondria, promoting release or externalization of mitochondrial contents, which bind and activate NLRP3, provoking secretion of proinflammatory cytokines such as IL-1β and IL-18 []. Protein kinase-(PKR)-like eukaryotic initiation factor 2α kinase (PERK) contributes to apoptosis by sustaining the level of C/EBP-homologous protein (CHOP) and facilitating the propagation of ROS signals after dissociation from BiP [,,], and apoptosis acts as the second signal to activate NLRP3 [].

Candidate Homo sapiens genes, from OCR of the figure and alias matching: NLRP3, REL, IL1B
